LINC00692 (Homo sapiens): relations recorded in Comparative Toxicogenomics Database

LINC00692 is affected by bisphenol A [PMID 31601247].